Mitochondrial pathway: OXPHOS subunits
Species: Mus musculus
Database: MitoCarta3.0 (Rath et al. 2021, PMID:33174596)
Parent terms: is a OXPHOS

Members (102):
- Atp5f1a (ATP synthase F1 subunit alpha): (inner membrane)
- Atp5f1b (ATP synthase F1 subunit beta): (inner membrane)
- Atp5f1c (ATP synthase F1 subunit gamma): (inner membrane)
- Atp5f1d (ATP synthase F1 subunit delta): (inner membrane)
- Atp5f1e (ATP synthase F1 subunit epsilon): (inner membrane)
- Atp5if1 (ATP synthase inhibitory factor subunit 1): (matrix)
- Atp5mc1 (ATP synthase membrane subunit c locus 1): (inner membrane)
- Atp5mc2 (ATP synthase membrane subunit c locus 2): (inner membrane)
- Atp5mc3 (ATP synthase membrane subunit c locus 3): (inner membrane)
- Atp5me (ATP synthase membrane subunit e): (inner membrane)
- Atp5mf (ATP synthase membrane subunit f): (inner membrane)
- Atp5mg (ATP synthase membrane subunit g): (inner membrane)
- Atp5mj (ATP synthase membrane subunit j): (inner membrane)
- Atp5mk (ATP synthase membrane subunit k): (inner membrane)
- Atp5pb (ATP synthase peripheral stalk-membrane subunit b): (inner membrane)
- Atp5pd (ATP synthase peripheral stalk subunit d): (inner membrane)
- Atp5pf (ATP synthase peripheral stalk subunit F6): (inner membrane)
- Atp5po (ATP synthase peripheral stalk subunit OSCP): (inner membrane)
- Cox4i1 (cytochrome c oxidase subunit 4I1): (inner membrane)
- Cox4i2 (cytochrome c oxidase subunit 4I2): (inner membrane)
- Cox5a (cytochrome c oxidase subunit 5A): (inner membrane)
- Cox5b (cytochrome c oxidase subunit 5B): (inner membrane)
- Cox6a1 (cytochrome c oxidase subunit 6A1): (inner membrane)
- Cox6a2 (cytochrome c oxidase subunit 6A2): (inner membrane)
- Cox6b1 (cytochrome c oxidase, subunit 6B1): (inner membrane)
- Cox6b2 (cytochrome c oxidase subunit 6B2): (inner membrane)
- Cox6c (cytochrome c oxidase subunit 6C): (inner membrane)
- Cox7a1 (cytochrome c oxidase subunit 7A1): (inner membrane)
- Cox7a2 (cytochrome c oxidase subunit 7A2): (inner membrane)
- Cox7a2l (cytochrome c oxidase subunit 7A2 like): (inner membrane)
- Cox7b (cytochrome c oxidase subunit 7B): (inner membrane)
- Cox7c (cytochrome c oxidase subunit 7C): (inner membrane)
- Cox8a (cytochrome c oxidase subunit 8A): (inner membrane)
- Cox8b (cytochrome c oxidase subunit 8B): (inner membrane)
- Cox8c (cytochrome c oxidase subunit 8C): (inner membrane)
- Coxfa4 (cytochrome c oxidase associated subunit FA4): (inner membrane)
- Cyc1 (cytochrome c-1): (inner membrane)
- Cycs (cytochrome c, somatic): (intermembrane space)
- Cyct (cytochrome c, testis): (intermembrane space)
- Dmac2l (distal membrane arm assembly component 2 like): (inner membrane)
- Hccs (holocytochrome c synthetase): (intermembrane space)
- mt-Atp6 (ATP synthase 6, mitochondrial): (inner membrane)
- mt-Atp8 (ATP synthase 8, mitochondrial): (inner membrane)
- mt-Co1 (cytochrome c oxidase I, mitochondrial): (inner membrane)
- mt-Co2 (cytochrome c oxidase II, mitochondrial): (inner membrane)
- mt-Co3 (cytochrome c oxidase III, mitochondrial): (inner membrane)
- mt-Cytb (cytochrome b, mitochondrial): (inner membrane)
- mt-Nd1 (NADH dehydrogenase 1, mitochondrial): (inner membrane)
- mt-Nd2 (NADH dehydrogenase 2, mitochondrial): (inner membrane)
- mt-Nd3 (NADH dehydrogenase 3, mitochondrial): (inner membrane)
- mt-Nd4 (NADH dehydrogenase 4, mitochondrial): (inner membrane)
- mt-Nd4l (NADH dehydrogenase 4L, mitochondrial): (inner membrane)
- mt-Nd5 (NADH dehydrogenase 5, mitochondrial): (inner membrane)
- mt-Nd6 (NADH dehydrogenase 6, mitochondrial): (inner membrane)
- Ndufa1 (NADH:ubiquinone oxidoreductase subunit A1): (inner membrane)
- Ndufa10 (NADH:ubiquinone oxidoreductase subunit A10): (inner membrane)
- Ndufa11 (NADH:ubiquinone oxidoreductase subunit A11): (inner membrane)
- Ndufa12 (NADH:ubiquinone oxidoreductase subunit A12): (inner membrane)
- Ndufa13 (NADH:ubiquinone oxidoreductase subunit A13): (inner membrane)
- Ndufa2 (NADH:ubiquinone oxidoreductase subunit A2): (inner membrane)
- Ndufa3 (NADH:ubiquinone oxidoreductase subunit A3): (inner membrane)
- Ndufa5 (NADH:ubiquinone oxidoreductase subunit A5): (inner membrane)
- Ndufa6 (NADH:ubiquinone oxidoreductase subunit A6): (inner membrane)
- Ndufa7 (NADH:ubiquinone oxidoreductase subunit A7): (inner membrane)
- Ndufa8 (NADH:ubiquinone oxidoreductase subunit A8): (inner membrane)
- Ndufa9 (NADH:ubiquinone oxidoreductase subunit A9): (inner membrane)
- Ndufab1 (NADH:ubiquinone oxidoreductase subunit AB1): (inner membrane)
- Ndufb10 (NADH:ubiquinone oxidoreductase subunit B10): (inner membrane)
- Ndufb11 (NADH:ubiquinone oxidoreductase subunit B11): (inner membrane)
- Ndufb2 (NADH:ubiquinone oxidoreductase subunit B2): (inner membrane)
- Ndufb3 (NADH:ubiquinone oxidoreductase subunit B3): (inner membrane)
- Ndufb4 (NADH:ubiquinone oxidoreductase subunit B4): (inner membrane)
- Ndufb5 (NADH:ubiquinone oxidoreductase subunit B5): (inner membrane)
- Ndufb6 (NADH:ubiquinone oxidoreductase subunit B6): (inner membrane)
- Ndufb7 (NADH:ubiquinone oxidoreductase subunit B7): (inner membrane)
- Ndufb8 (NADH:ubiquinone oxidoreductase subunit B8): (inner membrane)
- Ndufb9 (NADH:ubiquinone oxidoreductase subunit B9): (inner membrane)
- Ndufc1 (NADH:ubiquinone oxidoreductase subunit C1): (inner membrane)
- Ndufc2 (NADH:ubiquinone oxidoreductase subunit C2): (inner membrane)
- Ndufs1 (NADH:ubiquinone oxidoreductase core subunit S1): (inner membrane)
- Ndufs2 (NADH:ubiquinone oxidoreductase core subunit S2): (inner membrane)
- Ndufs3 (NADH:ubiquinone oxidoreductase core subunit S3): (inner membrane)
- Ndufs4 (NADH:ubiquinone oxidoreductase core subunit S4): (inner membrane)
- Ndufs5 (NADH:ubiquinone oxidoreductase core subunit S5): (inner membrane)
- Ndufs6 (NADH:ubiquinone oxidoreductase core subunit S6): (inner membrane)
- Ndufs7 (NADH:ubiquinone oxidoreductase core subunit S7): (inner membrane)
- Ndufs8 (NADH:ubiquinone oxidoreductase core subunit S8): (inner membrane)
- Ndufv1 (NADH:ubiquinone oxidoreductase core subunit V1): (inner membrane)
- Ndufv2 (NADH:ubiquinone oxidoreductase core subunit V2): (inner membrane)
- Ndufv3 (NADH:ubiquinone oxidoreductase core subunit V3): (inner membrane)
- Sdha (succinate dehydrogenase complex, subunit A, flavoprotein (Fp)): (inner membrane)
- Sdhb (succinate dehydrogenase complex, subunit B, iron sulfur (Ip)): (inner membrane)
- Sdhc (succinate dehydrogenase complex, subunit C, integral membrane protein): (inner membrane)
- Sdhd (succinate dehydrogenase complex, subunit D, integral membrane protein): (inner membrane)
- Uqcr10 (ubiquinol-cytochrome c reductase, complex III subunit X): (inner membrane)
- Uqcr11 (ubiquinol-cytochrome c reductase, complex III subunit XI): (inner membrane)
- Uqcrb (ubiquinol-cytochrome c reductase binding protein): (inner membrane)
- Uqcrc1 (ubiquinol-cytochrome c reductase core protein 1): (inner membrane)
- Uqcrc2 (ubiquinol cytochrome c reductase core protein 2): (inner membrane)
- Uqcrfs1 (ubiquinol-cytochrome c reductase, Rieske iron-sulfur polypeptide 1): (inner membrane)
- Uqcrh (ubiquinol-cytochrome c reductase hinge protein): (inner membrane)
- Uqcrq (ubiquinol-cytochrome c reductase, complex III subunit VII): (inner membrane)
